3 reactions in ModelSEED biochemistry, ordered through shared intermediates.

1. 3-Phospho-D-glycerate:NAD+ 2-oxidoreductase (rxn01101): NAD + 3-Phosphoglycerate <=> NADH + H+ + 3-Phosphonooxypyruvate. EC 1.1.1.95; dG'0 7.7 +/- 1.3 kcal/mol (openTECR)
2. 3-Phosphoserine:2-oxoglutarate aminotransferase (rxn02914): 2-Oxoglutarate + phosphoserine <=> L-Glutamate + 3-Phosphonooxypyruvate. EC 2.6.1.52; dG'0 2.8 +/- 0.5 kcal/mol (openTECR)
3. O-phospho-L-serine:hydrogen-sulfide 2-amino-2-carboxyethyltransferase (rxn05035): H+ + H2S + phosphoserine <=> Phosphate + L-Cysteine. EC 2.5.1.65

Name of this MetaCyc pathway: L-cysteine biosynthesis IX (Trichomonas vaginalis)
Classes: L-cysteine Biosynthesis; Proteinogenic Amino Acid Biosynthesis; Amino Acid Biosynthesis